Organism: Homo sapiens
Source: DisGeNet, disease

Members (3):
- AHR, PPARG, SGO1

Category: Psychogenic Inversion of Circadian Rhythm